Causal activity model. Organism: Danio rerio.

1. activity of jak3 [PMID 35622134]
   is causally upstream of or within lymphocyte differentiation [PMID 35622134]

Gene products: jak3

Model: lymphocyte differentiation enabled by jak3 Drer